MNXR172423: reaction in the MetaNetX namespace

Reaction: PRAS40 (MNXM1099896) + phosphate (MNXM9) = PRAS40p (MNXM1099898)
Not balanced or not checked.
Compounds:
- PRAS40 (MNXM1099896; sabiorkM:30437)
- phosphate (MNXM9; chebi:43474), HO4P, charge -2, SMILES [H]OP(=O)([O-])[O-]
- PRAS40p (MNXM1099898; sabiorkM:30440)

The same reaction in each source database:
- SABIO-RK 14577: PRAS40p = Phosphate + PRAS40
